MNXR165500: bacterial non-heme ferritin

Reaction: 4 Fe(2+) (MNXM1370983) + O2 (MNXM735438) + 6 H2O (WATER) = 4 iron(III) oxide-hydroxide (MNXM162477) + 12 H(+) (MNXM1)
Mass and charge balanced.
Compounds:
- Fe(2+) (MNXM1370983; chebi:29033), Fe, charge 2, SMILES [Fe+2]
- O2 (MNXM735438; chebi:15379), O2, charge 0, SMILES O=O
- H2O (WATER; mnx:WATER), H2O, charge 0, SMILES [H]O[H]
- iron(III) oxide-hydroxide (MNXM162477; chebi:78619), FeO2, charge -1, SMILES O=[Fe][O-]
- H(+) (MNXM1; mnx:PROTON), H, charge 1, SMILES [H+]
EC numbers: 1.16.3.2 (bacterial non-heme ferritin)

The same reaction in each source database:
- Rhea 11972: 4 Fe(2+) + O2 + 6 H2O = 4 iron(III) oxide-hydroxide + 12 H(+)
- ModelSEED rxn46080: 6 H2O + O2 + 4 Fe+2 = 12 H+ + 4 [FeO(OH)] monomer
